Spermidine biosynthesis in Escherichia coli O157:H7

Class: Amine and polyamine biosynthesis

Sub-pathway: spermidine from putrescine
Step 1 of 1: Polyamine aminopropyltransferase, gene speE (Z0131), UniProt P66834, EC 2.5.1.16
  S-adenosyl 3-(methylsulfanyl)propylamine + putrescine = S-methyl-5'-thioadenosine + spermidine + H(+) [RHEA:12721]
  Location: Cytoplasm
  Function: Catalyzes the irreversible transfer of a propylamine group from the amino donor S-adenosylmethioninamine (decarboxy-AdoMet) to putrescine (1,4-diaminobutane) to yield spermidine.
  Evidence for the pathway: by sequence model
